FAM3B
Organism: Homo sapiens
Identifier: P58499
Protein name: Protein FAM3B

Regulation collected from pathway and interaction resources:
1. CREB1 (Cyclic AMP-responsive element-binding protein 1) induces transcription of FAM3B [ExTRI, GEREDB, NTNU.Curated; PMID 17962352]
2. Binding partners, no direction known: FUT3 [HINT, HuRI, IntAct; PMID 33961781, 32296183]

Intercellular roles and location: ecm, extracellular, intracellular, ligand, secreted, transmembrane